Bromcresol Purple
Homo sapiens, Comparative Toxicogenomics Database, MeSH D001962

Interactions in context:
- Bromcresol Purple binds to and results in decreased activity of NR1I2 protein (PMID 20869355)
